Caption: Schematic view of gK transportation and its role in virus egress. gK binds to SPP in the ER, which is necessary for virus replication, although the precise binding domain between these two proteins has not been identified yet. gK has a signal sequence in its N-terminus, however, it is not clear if this gK signal peptide is cleaved by SPP. gK is then transported to the Golgi via a UL20-dependent pathway. UL20 is palmitoylated by the host cis-Golgi protein GODZ, and this post-translational modification by GODZ is necessary for transport of the gK, and UL20 complex to the plasma membrane and virus infectivity. The gK and UL20 complex is also required for gB transportation to the cell surface. The complex of three proteins, gB, gK, and UL20, is either assembled into virus capsid emerging from the nucleus in a vesicle derived from TGN (Upper right) or transported directly to the plasma membrane (Upper left).
Paper: Role of Herpes Simplex Virus Type 1 (HSV-1) Glycoprotein K (gK) Pathogenic CD8+ T Cells in Exacerbation of Eye Disease. Ujjaldeep Jaggi, et al. Front Immunol. 2018;9:2895. PMC6292954, Figure 3
Pathway figure: Schematic view of gK transportation and its role in virus egress
